ptgir (ZFIN:ZDB-GENE-120511-1)
Organism: Danio rerio
Type: Gene Ontology causal activity model

Annotated activities:
- ptgir has prostacyclin receptor activity [direct assay: PMID 23770421]